Fbxo41 mouse PMID:26063905
GO-CAM causal activity model. Organism: Mus musculus.

Activities:
1. activity of Fbxo41 [PMID 26063905]
   occurs in: centrosome [PMID 26063905]; neuron [PMID 26063905]
2. activity of Fbxo41 [PMID 26063905]
   occurs in: cytoplasm [PMID 26063905]; neuron [PMID 26063905]
3. activity of Fbxo41 [PMID 26063905]
   is causally upstream of or within neuron migration [PMID 26063905]
4. activity of Fbxo41 [PMID 26063905]
   is causally upstream of or within cerebellum development [PMID 26063905]
5. activity of Fbxo41 [PMID 26063905]
   is causally upstream of or within walking behavior [PMID 26063905]

Gene products: Fbxo41